Reaction: O-octadecanoyl-(R)-carnitine (MNXM1104916) [side 1] + Na(+) (MNXM27) [side 1] = O-octadecanoyl-(R)-carnitine (MNXM1104916) [side 2] + Na(+) (MNXM27) [side 2]
Mass and charge balanced. Transport between compartments.

The same reaction in each source database:
- BiGG: Sodium [extracellular] + Stearoylcarnitine [extracellular] = Sodium [cytosol] + Stearoylcarnitine [cytosol]
- VMH: Sodium [cytosol] + stearoylcarnitine [cytosol] => Sodium [extracellular] + stearoylcarnitine [extracellular]

Names: Transport of O-Octadecanoyl-R-Carnitine

Source identifiers: BiGG STCRNte, VMH STCRNte
MetaNetX MNXR162787
